ZNF414: innate immunity interactions
Curated in InnateDB. Organism: Homo sapiens.

ZNF414 interacts with ANGEL1 (physical association). anti tag coimmunoprecipitation, epithelial cell, embryonic kidney cell line, PMID 26186194
ZNF414 interacts with C10orf137 (physical association). anti tag coimmunoprecipitation, epithelial cell, embryonic kidney cell line, PMID 26186194
ZNF414 interacts with DEPDC5 (physical association). anti tag coimmunoprecipitation, epithelial cell, embryonic kidney cell line, PMID 26186194
ZNF414 interacts with HSD17B8 (physical association). anti tag coimmunoprecipitation, epithelial cell, embryonic kidney cell line, PMID 26186194
ZNF414 interacts with KDM4B (physical association). anti tag coimmunoprecipitation, epithelial cell, embryonic kidney cell line, PMID 26186194
ZNF414 interacts with NPRL2 (physical association). anti tag coimmunoprecipitation, epithelial cell, embryonic kidney cell line, PMID 26186194
ZNF414 interacts with NPRL3 (physical association). anti tag coimmunoprecipitation, epithelial cell, embryonic kidney cell line, PMID 26186194
ZNF414 interacts with PPP1R1A (physical association). anti tag coimmunoprecipitation, epithelial cell, embryonic kidney cell line, PMID 26186194